Organism: Pseudomonas paraeruginosa PA7
EC: 2.7.7.23; 2.3.1.157
Copies in the complex: 3

Reactions catalysed
Glucosamine-1P + Acetyl-CoA => N-Acetyl-glucosamine 1-phosphate + Coenzyme A + Hydrogen Ion
N-Acetyl-glucosamine 1-phosphate + Uridine triphosphate + Hydrogen Ion => Uridine diphosphate-N-acetylglucosamine + Pyrophosphate
N-Acetyl-glucosamine 1-phosphate + Uridine triphosphate + Hydrogen Ion => Uridine diphosphate-N-acetylglucosamine + diphosphate

Function
Catalyzes the last two sequential reactions in the de novo biosynthetic pathway for UDP-N-acetylglucosamine (UDP-GlcNAc). The C-terminal domain catalyzes the transfer of acetyl group from acetyl coenzyme A to glucosamine-1-phosphate (GlcN-1-P) to produce N-acetylglucosamine-1-phosphate (GlcNAc-1-P), which is converted into UDP-GlcNAc by the transfer of uridine 5-monophosphate (from uridine 5-triphosphate), a reaction catalyzed by the N-terminal domain.

Enzyme or complex: fused N-acetylglucosamine-1-phosphate uridyltransferase and glucosamine-1-phosphate acetyltransferase (Bifunctional protein GlmU, glmU, UniProt A6VF30)